Reaction: beta-D-fructose 6-phosphate + (2S)-3-sulfolactaldehyde = D-glyceraldehyde 3-phosphate + 6-deoxy-6-sulfo-D-fructose
Mass and charge balanced.
Compounds:
- beta-D-fructose 6-phosphate (MNXM1107898; chebi:57634), C6H11O9P, charge -2, SMILES O=P([O-])([O-])OC[C@H]1O[C@](O)(CO)[C@@H](O)[C@@H]1O
- (2S)-3-sulfolactaldehyde (MNXM145743; chebi:90109), C3H5O5S, charge -1, SMILES O=C[C@H](O)CS(=O)(=O)[O-]
- D-glyceraldehyde 3-phosphate (MNXM1372045; chebi:59776), C3H5O6P, charge -2, SMILES O=C[C@H](O)COP(=O)([O-])[O-]
- 6-deoxy-6-sulfo-D-fructose (MNXM145745; chebi:77133), C6H11O8S, charge -1, SMILES O=S(=O)([O-])C[C@H]1OC(O)(CO)[C@@H](O)[C@@H]1O

The same reaction in each source database:
- KEGG: 6-Deoxy-6-sulfo-D-fructose + D-Glyceraldehyde 3-phosphate <=> (2S)-3-Sulfolactaldehyde + beta-D-Fructose 6-phosphate
- MetaCyc: 6-deoxy-6-sulfo-D-fructose + D-glyceraldehyde 3-phosphate => (2S)-3-sulfolactaldehyde + beta-D-fructofuranose 6-phosphate
- Rhea: 6-deoxy-6-sulfo-D-fructose + D-glyceraldehyde 3-phosphate = D-fructose 6-phosphate + (2S)-3-sulfolactaldehyde

Names: 6-deoxy-6-sulfo-D-fructose transaldolase
EC numbers: 2.2.1.14 (6-deoxy-6-sulfo-D-fructose transaldolase)
Source identifiers: KEGG R12731, MetaCyc RXN-22106, Rhea 66716
MetaNetX MNXR192799
